p-coumaric acid
Apis mellifera, Comparative Toxicogenomics Database, MeSH C495469

P-coumaric acid results in increased expression of mRNA:
- ACPH-1, CYP6AS2, CYP6AS5, FABP (PMID 23630255)

Effects on cell and tissue processes:
- p-coumaric acid results in increased xenobiotic metabolic process, in Intestines (PMID 23630255)
- [p-coumaric acid results in increased xenobiotic metabolic process] which results in increased metabolism of Coumaphos, in Intestines (PMID 23630255)
